Urocanic Acid
Rattus norvegicus, Comparative Toxicogenomics Database, MeSH D014560

Effects on cell and tissue processes:
- [2-amino-1-methyl-6-phenylimidazo(4,5-b)pyridine affects amino acid biosynthetic process] which results in decreased abundance of Urocanic Acid, in Feces (PMID 33945839)
- [methylmercuric chloride affects amino acid biosynthetic process] which results in decreased abundance of Urocanic Acid, in Feces (PMID 31918252)
- [[Selenium deficiency co-treated with T-2 Toxin] affects heterocycle metabolic process] which results in decreased abundance of Urocanic Acid, in Heart (PMID 38796086)
